Ortholog: voltage-dependent calcium channel alpha-2/delta-4
KEGG ortholog K04861
Symbol: CACNA2D4

Pathways
  MAPK signaling pathway (map04010)
  Cardiac muscle contraction (map04260)
  Adrenergic signaling in cardiomyocytes (map04261)
  Oxytocin signaling pathway (map04921)
  Hypertrophic cardiomyopathy (map05410)
  Arrhythmogenic right ventricular cardiomyopathy (map05412)
  Dilated cardiomyopathy (map05414)

Diseases
  Cone-rod dystrophy and cone dystrophy (H00481)

Functional classification
  KEGG Orthology (KO) > Brite Hierarchies > Protein families: signaling and cellular processes > Ion channels
  Ion channels > Voltage-gated cation channels > Calcium channel, voltage-gated (Cav)

Genes in model organisms
  Homo sapiens (human): CACNA2D4
  Mus musculus (house mouse): Cacna2d4
  Drosophila melanogaster (fruit fly): Ca-Ma2d
  Rattus norvegicus (rat): Cacna2d4
  Danio rerio (zebrafish): cacna2d4b, cacna2d4a

Cross-references
  GO: 0005245
  TC: 8.A.18.4

References
  Qin N et al. Molecular cloning and characterization of the human voltage-gated calcium channel alpha(2)delta-4 subunit. Mol Pharmacol 62:485-96 (2002) doi:10.1124/mol.62.3.485
